Ortholog: thiosulfate sulfurtransferase
KEGG ortholog K02439
Symbol: glpE
EC: 2.8.1.1

[Reactions catalysed]
  Thiosulfate + Cyanide ion <=> Sulfite + Thiocyanate (R01931)

[Pathways]
  Sulfur metabolism (map00920)
  Metabolic pathways (map01100)
  Biosynthesis of secondary metabolites (map01110)
  Microbial metabolism in diverse environments (map01120)

[Functional classification]
  Enzymes > 2. Transferases > 2.8  Transferring sulfur-containing groups > 2.8.1  Sulfurtransferases > 2.8.1.1  thiosulfate sulfurtransferase

[Genes in model organisms]
  Escherichia coli K-12 MG1655: glpE
  Pseudomonas aeruginosa PAO1: PA0589

[Cross-references]
  COG: COG0607
  GO: 0004792

[References]
  Ray WK et al. Characterization of a 12-kilodalton rhodanese encoded by glpE of Escherichia coli and its interaction with thioredoxin. J Bacteriol 182:2277-84 (2000) doi:10.1128/JB.182.8.2277-2284.2000
  Spallarossa A et al. Escherichia coli GlpE is a prototype sulfurtransferase for the single-domain rhodanese homology superfamily. Structure 9:1117-25 (2001) doi:10.1016/S0969-2126(01)00666-9
